Target: RCHY1
Organism: Homo sapiens
Identifier: Q96PM5
Protein name: RING finger and CHY zinc finger domain-containing protein 1

Regulation collected from pathway and interaction resources:
1. TP53 (Cellular tumor antigen p53) activates RCHY1 [BioGRID, DIP, HINT, HPRD, IntAct, Lit-BM-17, SPIKE, Wang; PMID 27519799, 31630802, 19043414, 12654245, 17568776, 19483087, 20452352, 21084285, 21791603, 24367557, 25116336, 21988832, 16713569]
2. BIRC6+RPS27A complex activates RCHY1 [SIGNOR; PMID 34199813]
3. BIRC6+UBA52 complex activates RCHY1 [SIGNOR; PMID 34199813]
4. BIRC6+UBB complex activates RCHY1 [SIGNOR; PMID 34199813]
5. BIRC6+UBC complex activates RCHY1 [SIGNOR; PMID 34199813]
6. CALM3 (Calmodulin-3) acts on RCHY1 [REACH, SPIKE; PMID 17568776]
7. CAMK2A (Calcium/calmodulin-dependent protein kinase type II subunit alpha) inhibits RCHY1 [Cui2007, PhosphoSite, SIGNOR, SPIKE, Wang, iPTMnet; PMID 17568776]
8. CDK9 (Cyclin-dependent kinase 9) inhibits RCHY1 [PhosphoSite, REACH, RLIMS-P, SIGNOR, Sparser, iPTMnet; PMID 23603988]
9. RPS27A+UBE2A complex activates RCHY1 [SIGNOR; PMID 34199813]
10. RPS27A+UBE2B complex activates RCHY1 [SIGNOR; PMID 34199813]
11. RPS27A+UBE2C complex activates RCHY1 [SIGNOR; PMID 34199813]
12. RPS27A+UBE2D1 complex activates RCHY1 [SIGNOR; PMID 34199813]
13. RPS27A+UBE2D2 complex activates RCHY1 [SIGNOR; PMID 34199813]
14. RPS27A+UBE2D3 complex activates RCHY1 [SIGNOR; PMID 34199813]
15. RPS27A+UBE2D4 complex activates RCHY1 [SIGNOR; PMID 34199813]
16. RPS27A+UBE2E1 complex activates RCHY1 [SIGNOR; PMID 34199813]
17. RPS27A+UBE2E2 complex activates RCHY1 [SIGNOR; PMID 34199813]
18. RPS27A+UBE2E3 complex activates RCHY1 [SIGNOR; PMID 34199813]
19. RPS27A+UBE2G1 complex activates RCHY1 [SIGNOR; PMID 34199813]
20. RPS27A+UBE2G2 complex activates RCHY1 [SIGNOR; PMID 34199813]
21. RPS27A+UBE2H complex activates RCHY1 [SIGNOR; PMID 34199813]
22. RPS27A+UBE2I complex activates RCHY1 [SIGNOR; PMID 34199813]
23. RPS27A+UBE2J1 complex activates RCHY1 [SIGNOR; PMID 34199813]
24. RPS27A+UBE2J2 complex activates RCHY1 [SIGNOR; PMID 34199813]
25. RPS27A+UBE2K complex activates RCHY1 [SIGNOR; PMID 34199813]
26. RPS27A+UBE2L3 complex activates RCHY1 [SIGNOR; PMID 34199813]
27. RPS27A+UBE2L5 complex activates RCHY1 [SIGNOR; PMID 34199813]
28. RPS27A+UBE2L6 complex activates RCHY1 [SIGNOR; PMID 34199813]
29. RPS27A+UBE2M complex activates RCHY1 [SIGNOR; PMID 34199813]
30. RPS27A+UBE2N complex activates RCHY1 [SIGNOR; PMID 34199813]
31. RPS27A+UBE2NL complex activates RCHY1 [SIGNOR; PMID 34199813]
32. RPS27A+UBE2Q1 complex activates RCHY1 [SIGNOR; PMID 34199813]
33. RPS27A+UBE2Q2 complex activates RCHY1 [SIGNOR; PMID 34199813]
34. RPS27A+UBE2R2 complex activates RCHY1 [SIGNOR; PMID 34199813]
35. RPS27A+UBE2S complex activates RCHY1 [SIGNOR; PMID 34199813]
36. RPS27A+UBE2T complex activates RCHY1 [SIGNOR; PMID 34199813]
37. RPS27A+UBE2U complex activates RCHY1 [SIGNOR; PMID 34199813]
38. RPS27A+UBE2V1 complex activates RCHY1 [SIGNOR; PMID 34199813]
39. RPS27A+UBE2V2 complex activates RCHY1 [SIGNOR; PMID 34199813]
40. RPS27A+UBE2W complex activates RCHY1 [SIGNOR; PMID 34199813]
41. RPS27A+UBE2Z complex activates RCHY1 [SIGNOR; PMID 34199813]
42. UBA52+UBE2A complex activates RCHY1 [SIGNOR; PMID 34199813]
43. UBA52+UBE2B complex activates RCHY1 [SIGNOR; PMID 34199813]
44. UBA52+UBE2C complex activates RCHY1 [SIGNOR; PMID 34199813]
45. UBA52+UBE2D1 complex activates RCHY1 [SIGNOR; PMID 34199813]
46. UBA52+UBE2D2 complex activates RCHY1 [SIGNOR; PMID 34199813]
47. UBA52+UBE2D3 complex activates RCHY1 [SIGNOR; PMID 34199813]
48. UBA52+UBE2D4 complex activates RCHY1 [SIGNOR; PMID 34199813]
49. UBA52+UBE2E1 complex activates RCHY1 [SIGNOR; PMID 34199813]
50. UBA52+UBE2E2 complex activates RCHY1 [SIGNOR; PMID 34199813]
51. UBA52+UBE2E3 complex activates RCHY1 [SIGNOR; PMID 34199813]
52. UBA52+UBE2G1 complex activates RCHY1 [SIGNOR; PMID 34199813]
53. UBA52+UBE2G2 complex activates RCHY1 [SIGNOR; PMID 34199813]
54. UBA52+UBE2H complex activates RCHY1 [SIGNOR; PMID 34199813]
55. UBA52+UBE2I complex activates RCHY1 [SIGNOR; PMID 34199813]
56. UBA52+UBE2J1 complex activates RCHY1 [SIGNOR; PMID 34199813]
57. UBA52+UBE2J2 complex activates RCHY1 [SIGNOR; PMID 34199813]
58. UBA52+UBE2K complex activates RCHY1 [SIGNOR; PMID 34199813]
59. UBA52+UBE2L3 complex activates RCHY1 [SIGNOR; PMID 34199813]
60. UBA52+UBE2L5 complex activates RCHY1 [SIGNOR; PMID 34199813]
61. UBA52+UBE2L6 complex activates RCHY1 [SIGNOR; PMID 34199813]
62. UBA52+UBE2M complex activates RCHY1 [SIGNOR; PMID 34199813]
63. UBA52+UBE2N complex activates RCHY1 [SIGNOR; PMID 34199813]
64. UBA52+UBE2NL complex activates RCHY1 [SIGNOR; PMID 34199813]
65. UBA52+UBE2Q1 complex activates RCHY1 [SIGNOR; PMID 34199813]
66. UBA52+UBE2Q2 complex activates RCHY1 [SIGNOR; PMID 34199813]
67. UBA52+UBE2R2 complex activates RCHY1 [SIGNOR; PMID 34199813]
68. UBA52+UBE2S complex activates RCHY1 [SIGNOR; PMID 34199813]
69. UBA52+UBE2T complex activates RCHY1 [SIGNOR; PMID 34199813]
70. UBA52+UBE2U complex activates RCHY1 [SIGNOR; PMID 34199813]
71. UBA52+UBE2V1 complex activates RCHY1 [SIGNOR; PMID 34199813]
72. UBA52+UBE2V2 complex activates RCHY1 [SIGNOR; PMID 34199813]
73. UBA52+UBE2W complex activates RCHY1 [SIGNOR; PMID 34199813]
74. UBA52+UBE2Z complex activates RCHY1 [SIGNOR; PMID 34199813]
75. UBB+UBE2A complex activates RCHY1 [SIGNOR; PMID 34199813]
76. UBB+UBE2B complex activates RCHY1 [SIGNOR; PMID 34199813]
77. UBB+UBE2C complex activates RCHY1 [SIGNOR; PMID 34199813]
78. UBB+UBE2D1 complex activates RCHY1 [SIGNOR; PMID 34199813]
79. UBB+UBE2D2 complex activates RCHY1 [SIGNOR; PMID 34199813]
80. UBB+UBE2D3 complex activates RCHY1 [SIGNOR; PMID 34199813]
81. UBB+UBE2D4 complex activates RCHY1 [SIGNOR; PMID 34199813]
82. UBB+UBE2E1 complex activates RCHY1 [SIGNOR; PMID 34199813]
83. UBB+UBE2E2 complex activates RCHY1 [SIGNOR; PMID 34199813]
84. UBB+UBE2E3 complex activates RCHY1 [SIGNOR; PMID 34199813]
85. UBB+UBE2G1 complex activates RCHY1 [SIGNOR; PMID 34199813]
86. UBB+UBE2G2 complex activates RCHY1 [SIGNOR; PMID 34199813]
87. UBB+UBE2H complex activates RCHY1 [SIGNOR; PMID 34199813]
88. UBB+UBE2I complex activates RCHY1 [SIGNOR; PMID 34199813]
89. UBB+UBE2J1 complex activates RCHY1 [SIGNOR; PMID 34199813]
90. UBB+UBE2J2 complex activates RCHY1 [SIGNOR; PMID 34199813]
91. UBB+UBE2K complex activates RCHY1 [SIGNOR; PMID 34199813]
92. UBB+UBE2L3 complex activates RCHY1 [SIGNOR; PMID 34199813]
93. UBB+UBE2L5 complex activates RCHY1 [SIGNOR; PMID 34199813]
94. UBB+UBE2L6 complex activates RCHY1 [SIGNOR; PMID 34199813]
95. UBB+UBE2M complex activates RCHY1 [SIGNOR; PMID 34199813]
96. UBB+UBE2N complex activates RCHY1 [SIGNOR; PMID 34199813]
97. UBB+UBE2NL complex activates RCHY1 [SIGNOR; PMID 34199813]
98. UBB+UBE2Q1 complex activates RCHY1 [SIGNOR; PMID 34199813]
99. UBB+UBE2Q2 complex activates RCHY1 [SIGNOR; PMID 34199813]
100. UBB+UBE2R2 complex activates RCHY1 [SIGNOR; PMID 34199813]
101. UBB+UBE2S complex activates RCHY1 [SIGNOR; PMID 34199813]
102. UBB+UBE2T complex activates RCHY1 [SIGNOR; PMID 34199813]
103. UBB+UBE2U complex activates RCHY1 [SIGNOR; PMID 34199813]
104. UBB+UBE2V1 complex activates RCHY1 [SIGNOR; PMID 34199813]
105. UBB+UBE2V2 complex activates RCHY1 [SIGNOR; PMID 34199813]
106. UBB+UBE2W complex activates RCHY1 [SIGNOR; PMID 34199813]
107. UBB+UBE2Z complex activates RCHY1 [SIGNOR; PMID 34199813]
108. UBC+UBE2A complex activates RCHY1 [SIGNOR; PMID 34199813]
109. UBC+UBE2B complex activates RCHY1 [SIGNOR; PMID 34199813]
110. UBC+UBE2C complex activates RCHY1 [SIGNOR; PMID 34199813]
111. UBC+UBE2D1 complex activates RCHY1 [SIGNOR; PMID 34199813]
112. UBC+UBE2D2 complex activates RCHY1 [SIGNOR; PMID 34199813]
113. UBC+UBE2D3 complex activates RCHY1 [SIGNOR; PMID 34199813]
114. UBC+UBE2D4 complex activates RCHY1 [SIGNOR; PMID 34199813]
115. UBC+UBE2E1 complex activates RCHY1 [SIGNOR; PMID 34199813]
116. UBC+UBE2E2 complex activates RCHY1 [SIGNOR; PMID 34199813]
117. UBC+UBE2E3 complex activates RCHY1 [SIGNOR; PMID 34199813]
118. UBC+UBE2G1 complex activates RCHY1 [SIGNOR; PMID 34199813]
119. UBC+UBE2G2 complex activates RCHY1 [SIGNOR; PMID 34199813]
120. UBC+UBE2H complex activates RCHY1 [SIGNOR; PMID 34199813]
121. UBC+UBE2I complex activates RCHY1 [SIGNOR; PMID 34199813]
122. UBC+UBE2J1 complex activates RCHY1 [SIGNOR; PMID 34199813]
123. UBC+UBE2J2 complex activates RCHY1 [SIGNOR; PMID 34199813]
124. UBC+UBE2K complex activates RCHY1 [SIGNOR; PMID 34199813]
125. UBC+UBE2L3 complex activates RCHY1 [SIGNOR; PMID 34199813]
126. UBC+UBE2L5 complex activates RCHY1 [SIGNOR; PMID 34199813]
127. UBC+UBE2L6 complex activates RCHY1 [SIGNOR; PMID 34199813]
128. UBC+UBE2M complex activates RCHY1 [SIGNOR; PMID 34199813]
129. UBC+UBE2N complex activates RCHY1 [SIGNOR; PMID 34199813]
130. UBC+UBE2NL complex activates RCHY1 [SIGNOR; PMID 34199813]
131. UBC+UBE2Q1 complex activates RCHY1 [SIGNOR; PMID 34199813]
132. UBC+UBE2Q2 complex activates RCHY1 [SIGNOR; PMID 34199813]
133. UBC+UBE2R2 complex activates RCHY1 [SIGNOR; PMID 34199813]
134. UBC+UBE2S complex activates RCHY1 [SIGNOR; PMID 34199813]
135. UBC+UBE2T complex activates RCHY1 [SIGNOR; PMID 34199813]
136. UBC+UBE2U complex activates RCHY1 [SIGNOR; PMID 34199813]
137. UBC+UBE2V1 complex activates RCHY1 [SIGNOR; PMID 34199813]
138. UBC+UBE2V2 complex activates RCHY1 [SIGNOR; PMID 34199813]
139. UBC+UBE2W complex activates RCHY1 [SIGNOR; PMID 34199813]
140. UBC+UBE2Z complex activates RCHY1 [SIGNOR; PMID 34199813]
141. Signalling regulators without a cited paper, each activates RCHY1: BMX, CDK7, CLK1, MAPK8, STK17A, STK40, TGFBR2, TNNI3K [Wang]; PPP2CA, USP6NL [Cui2007, Wang]; PRKACA, RPS6KB1, TBK1 [PhosphoNetworks, Wang]
142. AR (Androgen receptor) induces transcription of RCHY1 [ExTRI, HTRIdb; PMID 16914734, 20610535]
143. FOXP3 (Forkhead box protein P3) regulates transcription of RCHY1 [HTRIdb; PMID 20554955]
144. TP53 (Cellular tumor antigen p53) induces transcription of RCHY1 [GEREDB, IntAct, KEGG, DoRothEA confidence A; PMID 18997816]
145. Phosphorylation at Thr154 by CAMK2A [PhosphoSite, SIGNOR; PMID 17568776]
146. Phosphorylation at Ser155 by CAMK2A [PhosphoSite, SIGNOR; PMID 17568776]
147. Phosphorylation at Ser211 by CDK9 [PhosphoSite, REACH, RLIMS-P, SIGNOR, Sparser; PMID 23603988]
148. Phosphorylation at Thr217 by CDK9 [PhosphoSite, REACH, SIGNOR, Sparser; PMID 23603988]
149. Binding partners, no direction known: AIG1 [HINT, InnateDB, IntAct, Lit-BM-17; PMID 21622095, 21988832]; ANGPTL8 [InnateDB, Lit-BM-17; PMID 21988832]; ARF4 [InnateDB, Lit-BM-17; PMID 21988832]; ATN1 [HPRD, SPIKE; PMID 16713569]; AXIN2 [Cui2007, Wang]; EPS8 [Cui2007, Wang]; GFI1B [HPRD, SPIKE; PMID 16713569]; GORAB [HINT, HPRD, Lit-BM-17; PMID 15781263, 20452352, 21988832]; GTF3A [Cui2007, Wang]; HRG [InnateDB, Lit-BM-17; PMID 21988832]; KAT5 [HINT, Lit-BM-17; PMID 14701804, 18263878]; KLHL41 [HuRI, IntAct; PMID 25416956, 32296183]; NKD2 [InnateDB, Lit-BM-17; PMID 21988832]; NLK [InnateDB, IntAct, Lit-BM-17; PMID 21988832]; RCHY1 [BioGRID, HINT, HPRD; PMID 17950244, 17568776, 19043414, 19483087, 21084285, 24367557, 37120596]; SMAD3 [Cui2007, Wang]; SMAD4 [Cui2007, Wang]; UBASH3B [HINT, HuRI, IntAct; PMID 33961781, 25416956, 32296183]; UBC [DIP, HINT, SPIKE; PMID 19043414, 17568776, 19483087, 20452352]; UBE2D2 [DIP, HINT, Lit-BM-17; PMID 19043414, 17568776, 18006823, 18344599, 19483087, 20452352, 21084285, 23449389, 24367557]

Intercellular roles and location: intracellular
NetPath pathways: Androgen receptor (AR)